MNXR135472: R06133

Reaction: an aldehyde + NH4(+) + H2O2 = O2 + Amine + H2O
Not balanced or not checked.
Compounds:
- an aldehyde (MNXM277; chebi:17478), CHO*, charge 0, SMILES [*]C=O
- NH4(+) (MNXM729302; chebi:28938), H4N, charge 1, SMILES [H][N+]([H])([H])[H]
- H2O2 (MNXM732620; chebi:16240), H2O2, charge 0, SMILES [H]OO[H]
- O2 (MNXM735438; chebi:15379), O2, charge 0, SMILES O=O
- Amine (MNXM735860; seedM:cpd11731)
- H2O (WATER; mnx:WATER), H2O, charge 0, SMILES [H]O[H]
EC numbers: 1.4.3.10 (putrescine oxidase); 1.4.3.12 (cyclohexylamine oxidase); 1.4.3.22 (diamine oxidase); 1.4.3.4 (monoamine oxidase); 1.4.3.5 (pyridoxal 5'-phosphate synthase); 1.4.3.8 (ethanolamine oxidase)

The same reaction in each source database:
- ModelSEED rxn07055 (R06133): H2O + O2 + Amine = NH3 + H2O2 + RCHO
